MNXR136441: rbs_94

Reaction: a L-3-hydroxyacyl-CoA(n) = a trans-enoyl-CoA(n) + H2O
Not balanced or not checked.
Compounds:
- a L-3-hydroxyacyl-CoA(n) (MNXM10532; seedM:cpd16131)
- a trans-enoyl-CoA(n) (MNXM10540; seedM:cpd16132)
- H2O (WATER; mnx:WATER), H2O, charge 0, SMILES [H]O[H]

The same reaction in each source database:
- ModelSEED rxn11044 (rbs_94): H2O + a trans-enoyl-CoA(n) = a L-3-hydroxyacyl-CoA(n)
